Organism: Homo sapiens
Source: miRTarBase
Content: experimentally tested microRNA to target interactions; genes are those of the organism named

Weak evidence from HITS-CLIP, PMID 19536157 (11):
PSME3, PPP1CB, SEC62, SPDYE1, GARIN1A, FZD2, SH3GLB1, TRABD2A, PDE1B, DNAJC9, UGT2B4

Weak evidence from HITS-CLIP, PMID 22927820 (1):
HNRNPU

Weak evidence from HITS-CLIP, PMID 23313552 (4):
- C1orf50 (chromosome 1 open reading frame 50)
- PDPK1 (3-phosphoinositide dependent protein kinase 1)
- STX6 (syntaxin 6)
- TFRC (transferrin receptor)

Weak evidence from HITS-CLIP, PMID 23824327 (18):
SCO1, PAK6, NAV1, FPR1, LRIF1, NNT, MX2, ZNF175, USP32, CACNG2, ZNF793, CFAP97D1, KLF13, NEURL1B, ITIH5, AKIRIN1, NAV2, SIX1

Weak evidence from HITS-CLIP, PMID 27418678 (2):
- PIK3CB (phosphatidylinositol-4,5-bisphosphate 3-kinase catalytic subunit beta)
- SEZ6 (seizure related 6 homolog)

Weak evidence from PAR-CLIP, PMID 20371350 (4):
ARF1, BTF3L4, ZNF286A, ZNF286B

Weak evidence from PAR-CLIP, PMID 21572407 (5):
EIF2S1 SAMD12 TMEM167A VAV3 ZNF264

Weak evidence from PAR-CLIP, PMID 22012620 (4):
UCHL3, TUBGCP4, TGIF1, TRIM4

Weak evidence from PAR-CLIP, PMID 23446348 (1):
PRORP

Weak evidence from PAR-CLIP, PMID 23592263 (2):
CCDC6, TNRC6A

Weak evidence from PAR-CLIP, PMID 26701625 (4):
CASTOR2 FOXK1 TRAF7 VGLL2

Weak evidence from PAR-CLIP, PMID 27292025 (1):
- BARHL1 (BarH like homeobox 1)

microRNA: hsa-miR-2117
